Mycolic acid biosynthesis: steps and enzymes across species

Class: Lipid metabolism. Curated in 14 organisms.

Members:
- Mycobacterial beta-ketoacyl-[acyl-carrier-protein] synthase III (EC 2.3.1.301), 10 proteins: dodecanoyl-CoA + malonyl-[ACP] + H(+) = 3-oxotetradecanoyl-[ACP] + CO2 + CoA
- 3-oxoacyl-[acyl-carrier-protein] synthase 1 (EC 2.3.1.293), 5 proteins: an ultra-long-chain mono-unsaturated fatty acyl-[ACP] + malonyl-[ACP] + H(+) = a 3-oxo-ultra-long-chain mono-unsaturated fatty acyl-[ACP] + holo-[ACP] + CO2
- Enoyl-[acyl-carrier-protein] reductase [NADH] (EC 1.3.1.9), 5 proteins: a 2,3-saturated acyl-[ACP] + NAD(+) = a (2E)-enoyl-[ACP] + NADH + H(+); a 2,3-saturated acyl-CoA + NAD(+) = a (2E)-enoyl-CoA + NADH + H(+)
- Cyclopropane mycolic acid synthase 2 (EC 2.1.1.79), 4 proteins: a 1-acyl-2-(9Z)-enoyl-sn-glycero-3-phospholipid + S-adenosyl-L-methionine = a 1-acyl-2-(9-cyclopronane)-acyl-sn-glycero-3-phospholipid + S-adenosyl-L-homocysteine + H(+)
- Mycolic acid methyltransferase MmaA1 (EC 2.1.1.-), 4 proteins
- 3-oxoacyl-[acyl-carrier-protein] synthase 2 (EC 2.3.1.294), 4 proteins: an ultra-long-chain di-unsaturated fatty acyl-[ACP] + malonyl-[ACP] + H(+) = a 3-oxo-ultra-long-chain di-unsaturated fatty acyl-[ACP] + holo-[ACP] + CO2
- Long-chain-fatty-acid--AMP ligase FadD32 (EC 6.2.1.20), 4 proteins: a long-chain fatty acid + holo-[ACP] + ATP = a long-chain fatty acyl-[ACP] + AMP + diphosphate; dodecanoate + holo-[ACP] + ATP = dodecanoyl-[ACP] + AMP + diphosphate; tetradecanoate + holo-[ACP] + ATP = tetradecanoyl-[ACP] + AMP + diphosphate; hexadecanoate + holo-[ACP] + ATP = hexadecanoyl-[ACP] + AMP + diphosphate; dodecanoate + ATP + H(+) = dodecanoyl-AMP + diphosphate; tetradecanoate + ATP + H(+) = tetradecanoyl-AMP + diphosphate; hexadecanoate + ATP + H(+) = hexadecanoyl-AMP + diphosphate
- Biotin-dependent acetyl-/propionyl-coenzyme A carboxylase beta5 subunit (EC 2.1.3.15, 2.1.3.-), 3 proteins: N(6)-carboxybiotinyl-L-lysyl-[protein] + acetyl-CoA = N(6)-biotinyl-L-lysyl-[protein] + malonyl-CoA; N(6)-carboxybiotinyl-L-lysyl-[protein] + propanoyl-CoA = methylmalonyl-CoA + N(6)-biotinyl-L-lysyl-[protein]
- Biotin-dependent acetyl-/propionyl-coenzyme A carboxylase beta6 subunit (EC 2.1.3.15, 2.1.3.-), 3 proteins: N(6)-carboxybiotinyl-L-lysyl-[protein] + acetyl-CoA = N(6)-biotinyl-L-lysyl-[protein] + malonyl-CoA; N(6)-carboxybiotinyl-L-lysyl-[protein] + propanoyl-CoA = methylmalonyl-CoA + N(6)-biotinyl-L-lysyl-[protein]
- Cyclopropane mycolic acid synthase 1 (EC 2.1.1.79), 3 proteins: a 1-acyl-2-(9Z)-enoyl-sn-glycero-3-phospholipid + S-adenosyl-L-methionine = a 1-acyl-2-(9-cyclopronane)-acyl-sn-glycero-3-phospholipid + S-adenosyl-L-homocysteine + H(+)
- Cyclopropane mycolic acid synthase MmaA2 (EC 2.1.1.79), 3 proteins: a 1-acyl-2-(9Z)-enoyl-sn-glycero-3-phospholipid + S-adenosyl-L-methionine = a 1-acyl-2-(9-cyclopronane)-acyl-sn-glycero-3-phospholipid + S-adenosyl-L-homocysteine + H(+)
- Methoxy mycolic acid synthase MmaA3 (EC 2.1.1.-), 3 proteins
- Hydroxymycolate synthase MmaA4 (EC 2.1.1.-), 3 proteins
- 3-oxoacyl-[acyl-carrier-protein] reductase MabA (EC 1.1.1.100), 3 proteins: a (3R)-hydroxyacyl-[ACP] + NADP(+) = a 3-oxoacyl-[ACP] + NADPH + H(+)
- Biotin-dependent acyl-coenzyme A carboxylase alpha3 subunit (EC 6.3.4.14), 2 proteins: N(6)-biotinyl-L-lysyl-[protein] + hydrogencarbonate + ATP = N(6)-carboxybiotinyl-L-lysyl-[protein] + ADP + phosphate + H(+)
- Cyclopropane mycolic acid synthase 3 (EC 2.1.1.79), 2 proteins: a 1-acyl-2-(9Z)-enoyl-sn-glycero-3-phospholipid + S-adenosyl-L-methionine = a 1-acyl-2-(9-cyclopronane)-acyl-sn-glycero-3-phospholipid + S-adenosyl-L-homocysteine + H(+)
- 3-oxoacyl-[acyl-carrier-protein] reductase MabA (EC 1.1.1.100, 1.1.1.36), 2 proteins: a (3R)-hydroxyacyl-[ACP] + NADP(+) = a 3-oxoacyl-[ACP] + NADPH + H(+); a (3R)-3-hydroxyacyl-CoA + NADP(+) = a 3-oxoacyl-CoA + NADPH + H(+); (3R)-3-hydroxybutanoyl-CoA + NADP(+) = acetoacetyl-CoA + NADPH + H(+); (3R)-hydroxyoctanoyl-CoA + NADP(+) = 3-oxooctanoyl-CoA + NADPH + H(+); (3R)-3-hydroxydodecanoyl-CoA + NADP(+) = 3-oxododecanoyl-CoA + NADPH + H(+)
- F420-dependent hydroxymycolic acid dehydrogenase (EC 1.1.98.-), 1 protein
- Polyketide synthase Pks13 (EC 2.3.1.-), 1 protein
